# NF-kappa-B inhibitor epsilon
KEGG ortholog K05872
Symbol: NFKBIE

Pathways:
  Th1 and Th2 cell differentiation (map04658)
  Th17 cell differentiation (map04659)
  T cell receptor signaling pathway (map04660)
  B cell receptor signaling pathway (map04662)
  Neurotrophin signaling pathway (map04722)
  Adipocytokine signaling pathway (map04920)
  Epstein-Barr virus infection (map05169)
  PD-L1 expression and PD-1 checkpoint pathway in cancer (map05235)

Diseases:
  Hodgkin lymphoma (H00007)

Functional classification:
  KEGG Orthology (KO) > Brite Hierarchies > Protein families: genetic information processing > Transcription factors
  Transcription factors > Eukaryotic type > beta-Scaffold factors with minor groove contacts > RHR (Rel homology region) Ankyrin only

Genes in model organisms:
  Homo sapiens (human): NFKBIE
  Mus musculus (house mouse): Nfkbie
  Rattus norvegicus (rat): Nfkbie
  Danio rerio (zebrafish): nfkbie

Cross-references:
  GO: 0051059

References:
  Whiteside ST et al. I kappa B epsilon, a novel member of the I kappa B family, controls RelA and cRel NF-kappa B activity. EMBO J 16:1413-26 (1997) PMID:9135156
